Organism: Arabidopsis thaliana
Source: UbiBrowser, known E3 ligase substrates

Substrates (1):
- RING1 (RING/U-box superfamily protein): PMID 22199232

E3 family: Other
E3 ubiquitin ligase: ATL55 (RING/U-box superfamily protein)
